Source: MiMeDB, the Microbial Metabolites Database

## Reactions (main precursor => main product)
3-Dehydrosphinganine => NADP; enzyme: 3-ketodihydrosphingosine reductase; type: 3-dehydrosphinganine reductase; found in 1 microbe; source KEGG; VMH

Subsystem: Sphingolipid metabolism